Increase, Body fluid overload
Key event 1769, AOP-Wiki

Level of organisation: Tissue
Upstream events: Increase, Abnormal osmoregulation
Downstream events: Increase, Mortality

Part of:
- Excessive reactive oxygen species production leading to mortality (1) (AOP 327, as key event)